Erythromycin biosynthesis in Saccharopolyspora erythraea (strain ATCC 11635 / DSM 40517 / JCM 4748 / NBRC 13426 / NCIMB 8594 / NRRL 2338)

Class: Antibiotic biosynthesis

Member: Cytochrome P450 family protein EryCII, gene eryCII (SACE_0725), UniProt A4F7P2
  Function: Involved in the erythromycin biosynthesis pathway. Acts by forming a complex and stabilizing the desosaminyl transferase EryCIII.
Member: 3-alpha-mycarosylerythronolide B desosaminyl transferase, gene eryCIII (SACE_0726), UniProt A4F7P3, EC 2.4.1.278
  3-O-alpha-L-mycarosylerythronolide B + dTDP-alpha-D-desosamine = erythromycin D + dTDP + H(+) [RHEA:32091] PMID:15303858
  Function: Catalyzes the conversion of alpha-L-mycarosylerythronolide B into erythromycin D in the erythromycin biosynthesis pathway.
  Evidence for the pathway: experimental (PMID:15303858)
Member: 6-deoxyerythronolide B hydroxylase, gene eryF (SACE_0730), UniProt Q00441, EC 1.14.15.35
  6-deoxyerythronolide B + 2 reduced [2Fe-2S]-[ferredoxin] + O2 + 2 H(+) = erythronolide B + 2 oxidized [2Fe-2S]-[ferredoxin] + H2O [RHEA:40299] PMID:1732208, PMID:2011746
  Cofactors: heme
  Location: Cytoplasm
  Function: Catalyzes the conversion of 6-deoxyerythronolide B (6-DEB) to erythronolide B (EB) by the insertion of an oxygen at the 6S position of 6-DEB. Requires the participation of a ferredoxin and a ferredoxin reductase for the transfer of electrons from NADPH to the monooxygenase.
  Evidence for the pathway: experimental (PMID:1732208, PMID:2011746)
Member: Erythromycin 3''-O-methyltransferase, gene eryG (SACE_0728), UniProt A4F7P5, EC 2.1.1.254
  erythromycin C + S-adenosyl-L-methionine = erythromycin A + S-adenosyl-L-homocysteine + H(+) [RHEA:32647] PMID:2185226
  erythromycin D + S-adenosyl-L-methionine = erythromycin B + S-adenosyl-L-homocysteine + H(+) [RHEA:32651] PMID:2185226
  Evidence for the pathway: experimental (PMID:1840640, PMID:2011746, PMID:2185226, PMID:9353926)
Member: Erythromycin C-12 hydroxylase, gene eryK (SACE_0713), UniProt P48635, EC 1.14.13.154
  erythromycin D + NADPH + O2 + H(+) = erythromycin C + NADP(+) + H2O [RHEA:32631] PMID:7849045
  Cofactors: heme b
  Function: Responsible for the C-12 hydroxylation of the macrolactone ring of erythromycin. Thus, EryK catalyzes the hydroxylation of erythromycin D (ErD) at the C-12 position to produce erythromycin C (ErC). Erythromycin B (ErB) is not a substrate for this enzyme.
  Evidence for the pathway: experimental (PMID:7849045)
